Role of CBS and other enzymes in the regulation of mammalian sulfur amino acid metabolism
Cystathionine-β-synthase: Molecular Regulation and Pharmacological Inhibition. Karim Zuhra, et al. Biomolecules. 2020 May;10(5):697. PMC7277093, F1

Role of CBS and other enzymes in the regulation of mammalian sulfur amino acid metabolism. Methionine (Met), an essential amino acid taken from dietary proteins, is condensed with ATP by methionine adenosyltransferase (MAT) to form S-adenosylmethionine (SAM). SAM serves as a universal methyl donor for multiple methylation reactions catalyzed by various methyltransferases (MT) yielding methylated product and S-adenosylhomocysteine (SAH). SAH is subsequently hydrolyzed by SAH hydrolase (SAHH) into adenosine and homocysteine (Hcy). Hcy is then distributed between two competing pathways. To conserve Met, Hcy is remethylated back to Met by the action of either liver-dependent betaine homocysteine methyltransferase (BHMT) or ubiquitous methionine synthase (MS) using betaine and methyl tetrahydrofolate (methyl-THF), respectively, as the methyl donor. To generate Cys, Hcy is irreversible diverted from the methionine cycle to the transsulfuration pathway by cystathionine beta-synthase (CBS)-catalyzed condensation with serine (Ser) forming cystathionine (Cth), which is subsequently hydrolyzed by cystathionine gamma-lyase (CSE, an enzyme also referred to as “CGL” in the literature) into cysteine (Cys). Importantly, SAM regulates the flux of Hcy through the competing pathways by allosteric activation of CBS and inhibition of methylenetetrahydrofolate reductase (MTHFR). Interestingly, all enzymes of the transsulfuration pathway and the remethylation (folate cycle) enzymes require assistance of a member of vitamin B family: B2 (riboflavin) in MTHFR, B6 (pyridoxine) in serine hydroxymethyltransferase (SHMT), CBS and CSE, B9 (folic acid) as a one-carbon carrier of the remethylation cycle, or B12 (cobalamin) in MS.

Automatic matches of the figure's words to Homo sapiens gene names (unchecked): HLA-DRB1, BHMT, MTHFR, CBS, CTH
